BC021614: innate immunity interactions
Curated in InnateDB. Organism: Mus musculus.

Stat4 interacts with BC021614 (transcriptional regulation; BC021614 dna). chromatin immunoprecipitation array, CD4-positive helper T cell, PMID 19710469